Reaction: CPD2GG-5240 (MNXM507084) = CPD2GG-5266 (MNXM507085)
Not balanced or not checked.
Compounds:
- CPD2GG-5240 (MNXM507084; seedM:cpd28841)
- CPD2GG-5266 (MNXM507085; seedM:cpd28853)

The same reaction in each source database:
- ModelSEED: CPD2GG-5266 = CPD2GG-5240

Names: RXN2GG-5242.c
EC numbers: 1.14.-.-
Source identifiers: ModelSEED rxn28826
MetaNetX MNXR178546
